MNXR116417: RXN-10617.c

Reaction: UDP (MNXM1102128) + H(+) (MNXM1) + tetraiodothyroacetate ester glucuronide (MNXM22025) = UDP-alpha-D-glucuronate (MNXM1104890) + 3,3',5,5'-tetraiodothyroacetic acid (MNXM9147)
Mass and charge balanced.
EC numbers: 2.4.1.17 (glucuronosyltransferase)

The same reaction in each source database:
- MetaCyc RXN-10617: UDP-alpha-D-glucuronate + tetraiodothyroacetate => tetraiodothyroacetate ester glucuronide + UDP
- ModelSEED rxn20977 (RXN-10617.c): H+ + UDPglucuronate + TA4 = UDP + tetraiodothyroacetate ester glucuronide
- ModelSEED rxn20978 (RXN-10617.v): H+ + UDPglucuronate + TA4 = UDP + tetraiodothyroacetate ester glucuronide
